H1-5 (Homo sapiens): relations recorded in Comparative Toxicogenomics Database
Pathway Commons computed the links between genes from records about chemicals. Many just mean that two genes share a chemical or a treatment in the cited papers.

H1-5 has its expression controlled by ESR2 [PMID 20884965]; FGF2 [PMID 37664457].
H1-5 has its state changed by ATOX1 [PMID 14534351, 32278528]; ATP7A [PMID 11350187, 14534351, 14985339, 15467011, 15923132, 21336677 and 5 more]; ATP7B [PMID 14534351, 16549536, 24368744, 24522273, 32278528]; CLDN3 [PMID 14534351, 23053666]; CLDN4 [PMID 14534351, 23053666]; MTHFR [PMID 14534351, 24583748]; SCO1 [PMID 14534351, 21563821]; SCO2 [PMID 14534351, 21563821, 23345593]; SELENBP1 [PMID 14534351, 23720494]; SLC31A1 [PMID 14534351, 25594011, 32278528]; SLC31A2 [PMID 14534351, 24522273]; SMIM1 [PMID 14534351, 23720494].
H1-5 is affected by (-)-epigallocatechin 3-gallate [PMID 22079256, 31195006]; 17beta-estradiol [PMID 31614463]; 2,2',4,4',5,5'-hexachlorobiphenyl [PMID 23146750]; 2,3,7,8-tetrachlorodibenzodioxine [PMID 22574217]; 2-palmitoylglycerol [PMID 37199045]; 3,3',5-triiodo-L-thyronine [PMID 23397585]; Bisphenol B [PMID 34186270]; Copper; Dasatinib [PMID 20579391]; FR900359 [PMID 37730182]; N(alpha)-methyl-L-tryptophan [PMID 31054353]; N-Nitrosopyrrolidine [PMID 32234424]; N-methyl-4-phenylpyridinium [PMID 24675778]; S-(1,2-dichlorovinyl)-L-cysteine [PMID 35811015]; all-trans-retinoic acid [PMID 33167477]; benzo[a]pyrene [PMID 20064835, 22316170, 27901495]; bisphenol A [PMID 29275510, 31601247, 34186270, 37567409, 37664457]; bisphenol F [PMID 34186270]; caffeine [PMID 31195006, 35688186]; calcitriol [PMID 21592394]; cannabidiol [PMID 33244087]; cisplatin [PMID 27594783]; cobalt dichloride [PMID 19320972]; copper(II) sulfate [PMID 19549813]; coumarin [PMID 35688186].
H1-5 is affected by dimethylarsinous acid [PMID 23876855]; dioxygen [PMID 26516004]; dopamine [PMID 24675778]; doxorubicin [PMID 29803840, 30031762]; folic acid [PMID 24657277]; fulvestrant [PMID 31601247]; genistein [PMID 20884965]; gold molecular entity [PMID 34973136]; hydrogen peroxide [PMID 34581912]; hydroquinone [PMID 23416264]; lipopolysaccharide [PMID 35811015]; lucanthone [PMID 21148553]; menadione [PMID 20044591]; methotrexate [PMID 24657277]; methylarsonous acid [PMID 23876855]; methylisothiazolinone [PMID 31629900]; nobiletin [PMID 23321314]; phenobarbital [PMID 19084549]; picene [PMID 32251684]; potassium chromate [PMID 22079256]; quercetin [PMID 30152185]; ribonucleotide; silicon dioxide [PMID 25895662]; silver(1+) nitrate [PMID 22831968]; sodium arsenite [PMID 23876855, 24516582, 29301061].
H1-5 is affected by sunitinib [PMID 31533062]; testosterone [PMID 21592394]; versicolorin A [PMID 32106047].